Cadmium
Anas, Comparative Toxicogenomics Database, MeSH D002104

Cadmium results in decreased activity of protein:
- XDH (PMID 25940730)

Effects on cell and tissue processes:
- Cadmium results in increased lipid catabolic process, in Kidney (PMID 25940730)
- Cadmium results in increased nitric-oxide synthase activity, in Kidney, Mitochondria (PMID 25940730)
